Glycolysis, gluconeogenesis, glycogen metabolism, the hexosamine pathway, oxidative phosphorylation, and the TCA cycle
Metabolic alterations and vulnerabilities in hepatocellular carcinoma. Daniel G Tenen, et al. Gastroenterol Rep (Oxf). 2021 Jan;9(1):1-13. PMC7962738, F1

Schematic of glycolysis, gluconeogenesis, glycogen metabolism, the hexosamine pathway, oxidative phosphorylation, and the TCA cycle. Glycolysis and its opposing pathway, gluconeogenesis, serve as a central hub for the utilization of glucose in multiple pathways such as glycogen metabolism, the hexosamine pathway, the TCA cycle, and downstream oxidative phosphorylation. Tumors require energy to grow and proliferate, and the glycolysis–TCA cycle–oxidative phosphorylation axis provides significant amounts of cellular energy in the form of ATP. These pathways feature significantly in HCC and their dysregulation provides insight into tumorigenic mechanisms that can be potentially targeted with precision therapeutics. Metabolite nomenclature: ADP, adenosine diphosphate; ATP, adenosine triphosphate; CoA, coenzyme A; FAD, flavin adenine dinucleotide; FADH2, reduced flavin adenine dinucleotide; NAD, nicotinamide adenine dinucleotide. Enzyme nomenclature: I-IV, mitochondrial complexes I-IV; ACO1/2, aconitase 1/2; AGC1/2, aspartate/glutamate carrier 1/2; ALDOA: aldolase A, fructose bisphosphate; CS, citrate synthase; Cyt c, cytochrome c; ENO, enolase; F0, F0 subunit of ATP synthase (mitochondrial complex V); F1, F1 subunit of ATP synthase (mitochondrial complex V); FBP1, fructose bisphosphatase 1; FH, fumarate hydratase; G6PC, glucose-6-phosphatase; GAPDH, glyceraldehyde-3-phosphate dehydrogenase; GFAT1, glutamine: fructose-6-phosphate transaminase 1; GLUT1/2, glucose transporter type 1/2; GPI, glucose-6-phosphate isomerase; HK, hexokinase; IDH, isocitrate dehydrogenase; LDH, lactate dehydrogenase; MDH, malate dehydrogenase; MPC1/2, mitochondrial pyruvate carrier 1/2; OGDH, oxoglutarate dehydrogenase; OGT, O-linked N-acetylglucosamine (O-GlcNAc) transferase; PC, pyruvate carboxylase; PCK1, phosphoenolpyruvate carboxykinase 1; PDH, pyruvate dehydrogenase; PDK4, pyruvate dehydrogenase kinase 4; PFKL, phosphofructokinase liver type; PGAM1, phosphoglycerate mutase 1; PGM1, phosphoglucomutase 1; PGK1, phosphoglycerate kinase 1; Pi, inorganic phosphate; PK, pyruvate kinase; Q, coenzyme Q; SCS, succinyl coenzyme A synthetase; SDH, succinate dehydrogenase; TPI1, triosephosphate isomerase.

Possible Homo sapiens genes, matched automatically to the figure's text: PGM1, GPI, PFKL, FBP1, OGT, ALDOA, TPI1, GAPDH, PGK1, PGAM1, PCK1, MPC1, MPC2, PC, PDK4, CS, OGDH, FH, NDUFA13
